Organism: Neisseria meningitidis serogroup B / serotype 15 (strain H44/76)

Member: Pimeloyl-[acyl-carrier protein] methyl ester esterase, gene bioH (NMBH4476_0264), UniProt E6MWF8, EC 3.1.1.85
  6-carboxyhexanoyl-[ACP] methyl ester + H2O = 6-carboxyhexanoyl-[ACP] + methanol + H(+) [RHEA:42700]
  Location: Cytoplasm
  Function: The physiological role of BioH is to remove the methyl group introduced by BioC when the pimeloyl moiety is complete. It allows to synthesize pimeloyl-ACP via the fatty acid synthetic pathway through the hydrolysis of the ester bonds of pimeloyl-ACP esters (By similarity). Can form a complex with CoA, and may be involved in the condensation of CoA and pimelic acid into pimeloyl-CoA, a precursor in biotin biosynthesis.

Pathway: biotin biosynthesis (cofactor biosynthesis) in Neisseria meningitidis serogroup B / serotype 15 (strain H44/76).
